EIF2AK4: pathway-derived functional interactions
Reactome functional interaction network. Organism: Homo sapiens.

- EIF2AK4 acts on [activation, catalysis] EIF2S1, EIF2S2.
- EIF2AK4 acts on [activation] EIF2S3B.
- EIF2AK4 acts on [catalysis] EIF2S3.
- EIF2AK4 is functionally linked, without direction, to [same complex] FAU, GCN1, RPL10, RPL10A, RPL11, RPL12, RPL13, RPL13A, RPL14, RPL15, RPL17, RPL18, RPL18A, RPL19, RPL21, RPL22, RPL23, RPL23A, RPL24, RPL26, RPL27, RPL27A, RPL28, RPL29, RPL3, RPL30, RPL31, RPL32, RPL34, RPL35, RPL35A, RPL36, RPL36A, RPL37, RPL37A, RPL38, RPL39, RPL4, RPL41, RPL5, RPL6, RPL7, RPL7A, RPL8, RPL9, RPLP0, RPLP1, RPLP2, RPS10, RPS11, RPS12, RPS13, RPS14, RPS15, RPS15A, RPS16, RPS17, RPS18, RPS19, RPS2, RPS20, RPS21, RPS23, RPS24, RPS25, RPS26, RPS27, RPS27A, RPS28, RPS29, RPS3, RPS3A, RPS4X, RPS4Y1, RPS5, RPS6, RPS7, RPS8, RPS9, RPSA, UBA52.